CEP192: pathway-derived functional interactions
Reactome functional interaction network. Organism: Homo sapiens.

CEP192 acts on [catalysis] RAB8A.
CEP192 is acted on by [activation] SEPTIN2.
CEP192 is acted on by [catalysis, same complex, shared input] PLK1.
CEP192 is functionally linked, without direction, to [same complex, shared input] AHI1, AJUBA, B9D1, B9D2, BORA, C2CD3, CC2D2A, CEP164, CEP83, CEP89, FBF1, HMMR, MARK4, MKS1, MZT1, MZT2A, MZT2B, NEDD1, NME7, NPHP1, NPHP4, NUMA1, RAB11A, RAB3IP, RPGRIP1L, SCLT1, TCTN1, TCTN2, TCTN3, TMEM216, TMEM67, TPX2, TTBK2, TUBG1, TUBG2, TUBGCP2, TUBGCP3, TUBGCP4, TUBGCP5, TUBGCP6.
CEP192 is functionally linked, without direction, to [same complex] ACTR1A, AKAP9, ALMS1, AURKA, CCP110, CDK1, CDK5RAP2, CEP131, CEP135, CEP152, CEP162, CEP250, CEP290, CEP41, CEP43, CEP57, CEP63, CEP70, CEP72, CEP76, CEP78, CEP97, CETN2, CKAP5, CLASP1, CNTRL, CPAP, CSNK1D, CSNK1E, DCTN1, DCTN2, DCTN3, DYNC1H1, DYNC1I2, DYNLL1, HAUS1, HAUS2, HAUS3, HAUS4, HAUS5, HAUS6, HAUS7, HAUS8, HSP90AA1, IQCB1, KIF24, MAPRE1, NDE1, NEK2, NINL, ODF2, OFD1, PAFAH1B1, PCM1, PCNT, PLK4, PPP2R1A, PRKACA, PRKAR2B, SDCCAG8, SFI1, SSNA1, TUBA1A, TUBA4A, TUBB, TUBB4A, TUBB4B, YWHAE, YWHAG.